Pathway: S-adenosylmethioninamine biosynthesis
Organism: Yersinia enterocolitica serotype O:8 / biotype 1B (strain NCTC 13174 / 8081)

Class: Amine and polyamine biosynthesis

Sub-pathway: S-adenosylmethioninamine from S-adenosyl-L-methionine
Step 1 of 1: S-adenosylmethionine decarboxylase proenzyme, gene speD (YE0709), UniProt A1JJM7, EC 4.1.1.50
  S-adenosyl-L-methionine + H(+) = S-adenosyl 3-(methylsulfanyl)propylamine + CO2 [RHEA:15981]
  Cofactors: pyruvate
  Evidence for the pathway: by sequence model
